TRNA-queuosine biosynthesis in Rickettsia conorii (strain ATCC VR-613 / Malish 7)

Class: tRNA modification

Member: S-adenosylmethionine:tRNA ribosyltransferase-isomerase, gene queA (RC0283), UniProt Q92IY7, EC 2.4.99.17
  7-aminomethyl-7-carbaguanosine(34) in tRNA + S-adenosyl-L-methionine = epoxyqueuosine(34) in tRNA + adenine + L-methionine + 2 H(+) [RHEA:32155]
  Location: Cytoplasm
  Evidence for the pathway: by sequence model
Member: NADPH-dependent 7-cyano-7-deazaguanine reductase, gene queF (RC0102), UniProt Q92JG5, EC 1.7.1.13
  7-aminomethyl-7-carbaguanine + 2 NADP(+) = 7-cyano-7-carbaguanine + 2 NADPH + 3 H(+) [RHEA:13409]
  Location: Cytoplasm
  Function: Catalyzes the NADPH-dependent reduction of 7-cyano-7-deazaguanine (preQ0) to 7-aminomethyl-7-deazaguanine (preQ1).
  Evidence for the pathway: by sequence model
Member: Queuine tRNA-ribosyltransferase, gene tgt (RC1097), UniProt Q92GM6, EC 2.4.2.29
  7-aminomethyl-7-carbaguanine + guanosine(34) in tRNA = 7-aminomethyl-7-carbaguanosine(34) in tRNA + guanine [RHEA:24104]
  Cofactors: Zn(2+)
  Function: Catalyzes the base-exchange of a guanine (G) residue with the queuine precursor 7-aminomethyl-7-deazaguanine (PreQ1) at position 34 (anticodon wobble position) in tRNAs with GU(N) anticodons (tRNA-Asp, -Asn, -His and -Tyr). Catalysis occurs through a double-displacement mechanism. The nucleophile active site attacks the C1' of nucleotide 34 to detach the guanine base from the RNA, forming a covalent enzyme-RNA intermediate. The proton acceptor active site deprotonates the incoming PreQ1, allowing a nucleophilic attack on the C1' of the ribose to form the product. After dissociation, two additional enzymatic reactions on the tRNA convert PreQ1 to queuine (Q), resulting in the hypermodified nucleoside queuosine (7-(((4,5-cis-dihydroxy-2-cyclopenten-1-yl)amino)methyl)-7-deazaguanosine).
  Evidence for the pathway: by sequence model
